# monoacetylchitobiose-6-phosphate hydrolase (6-phospho-beta-glucosidase, chbF, UniProt P17411)

Organism: Escherichia coli K-12
EC: 3.2.1.86
Copies in the complex: 4

## Reactions catalysed
N'-monoacetylchitobiose-6'-phosphate + Water => N-Acetyl-D-Glucosamine 6-Phosphate + Glucosamine

## Function
Involved in hydrolase activity, hydrolyzing O-glycosyl compounds. Hydrolyzes a wide variety of P-beta-glucosides including cellobiose-6P, salicin-6P, arbutin-6P, gentiobiose-6P, methyl- beta-glucoside-6P and p-nitrophenyl-beta-D-glucopyranoside-6P. Is also able to hydrolyze phospho-N,N'-diacetylchitobiose.